Relations of Homo sapiens GUCY2F in HumanCyc, through Pathway Commons
Pathway Commons derived these pairs by rule from the database's reactions. Any PMIDs belong to those reactions, and may not test the pair.

GUCY2F catalyses a step that follows the step catalysed by NME1 [PMID 1352257, 7601467, 7761400, 7777544, 7954658, 8838319 and 9 more]; NME2 [PMID 1352257, 7601467, 7761400, 7777544, 7954658, 8838319 and 9 more]; NME2P1; NME3 [PMID 1352257, 7601467, 7761400, 7777544, 7954658, 8838319 and 8 more]; NME4 [PMID 9098850]; NME5; NME6 [PMID 1352257, 7601467, 7761400, 7777544, 7954658, 8838319 and 8 more]; NME7.
GUCY2F catalyses a step that precedes the step catalysed by PDE10A [PMID 1352257, 1356371, 7601467, 7761400, 7777544, 7954658 and 31 more]; PDE11A [PMID 1352257, 1356371, 7601467, 7761400, 7777544, 7954658 and 31 more]; PDE6A [PMID 1352257, 1356371, 1720239, 1722240, 2155175, 2161380 and 43 more]; PDE6C [PMID 1352257, 7601467, 7761400, 7777544, 7954658, 8786098 and 24 more]; PDE9A [PMID 1356371, 7777544, 7983048, 8557689, 9119368, 10037746 and 2 more].
GUCY2F controls consumption of GTP(4-) [PMID 1352257, 1356371, 7601467, 7761400, 7777544, 7954658 and 13 more].
GUCY2F controls production of 3',5'-cyclic GMP(1-) [PMID 1352257, 7601467, 7761400, 7777544, 7954658, 8838319 and 8 more].